Organism: Arabidopsis thaliana
Source: PlantGSEA

Genes (43):
ADF9, AGL38, AT1G61610, AT1G64590, AT2G34020, AT2G41800, AT3G02960, AT3G15680, AT3G18800, AT3G54780, AT3G60150, AT3G60580, AT4G02360, AT4G11320, AT4G35070, AT4G38140, AT5G01870, AT5G02550, AT5G10960, AT5G45780, AT5G46640, AT5G47440, AT5G48130, AT5G48140, AT5G48510,
AT5G48900, AT5G59100, BBM, CYP71B22, ELIP2, EMB3135, ENODL2, FBH3, GH9B13, HVA22B, IGMT5, LAC11, NAC094, PUB25, RGF8, TLP8, VPS2.2, XTH9

Gene list: PASSARINHO_DEX+CHX-TREATED-35S-BBM:GR/DEX+CHX-TREATED-WT-SEEDLING_UP
Up-regulated in CandiDate BABY BOOM target genes in DEX + CHX-treated 35S::BBM:GR seedlings as compared to DEX + CHX-treated wild-type seedlings (Table2 PubmedID:18663586)
Collection: Literature
